# lysine racemase
KEGG ortholog K20707
EC: 5.1.1.5

## Functional classification
- KEGG Orthology (KO) > Not Included in Pathway or Brite > Unclassified: metabolism > Enzymes with EC numbers
- Enzymes > 5. Isomerases > 5.1  Racemases and epimerases > 5.1.1  Acting on amino acids and derivatives > 5.1.1.5  lysine racemase

## Cross-references
- COG: COG0787
- GO: 0018113

## References
- Kato S et al. Lysine racemase from a lactic acid bacterium, Oenococcus oeni: structural basis of substrate specificity. J Biochem 152:505-8 (2012) doi:10.1093/jb/mvs120
